MNXR195541: 2-Octaprenylphenol hydroxylase (anaerobic)

Reaction: NADH + 2-Octaprenyl-6-hydroxyphenol + 3 H(+) + 2 ADP + 2 phosphate = 2-Octaprenylphenol + 2 ATP + NAD(+) + 3 H2O
Mass and charge balanced.
Compounds:
- NADH (MNXM10; chebi:57945), C21H27N7O14P2, charge -2, SMILES NC(=O)C1=CN([C@@H]2O[C@H](COP(=O)([O-])OP(=O)([O-])OC[C@H]3O[C@@H](N4C=NC5=C4N=CN=C5N)[C@H](O)[C@@H]3O)[C@@H](O)[C@H]2O)C=CC1
- 2-Octaprenyl-6-hydroxyphenol (MNXM1368540; biggM:2ohph), C46H70O2, charge 0, SMILES CC(C)=CCCC(C)=CCCC(C)=CCCC(C)=CCCC(C)=CCCC(C)=CCCC(C)=CCCC(C)=CCC1=C(O)C(O)=CC=C1
- H(+) (MNXM1; mnx:PROTON), H, charge 1, SMILES [H+]
- ADP (MNXM40333; chebi:456216), C10H12N5O10P2, charge -3, SMILES NC1=NC=NC2=C1N=CN2[C@@H]1O[C@H](COP(=O)([O-])OP(=O)([O-])[O-])[C@@H](O)[C@H]1O
- phosphate (MNXM9; chebi:43474), HO4P, charge -2, SMILES [H]OP(=O)([O-])[O-]
- 2-Octaprenylphenol (MNXM1368725; biggM:2oph), C46H70O, charge 0, SMILES CC(C)=CCCC(C)=CCCC(C)=CCCC(C)=CCCC(C)=CCCC(C)=CCCC(C)=CCCC(C)=CCC1=C(O)C=CC=C1
- ATP (MNXM3; chebi:30616), C10H12N5O13P3, charge -4, SMILES NC1=NC=NC2=C1N=CN2[C@@H]1O[C@H](COP(=O)([O-])OP(=O)([O-])OP(=O)([O-])[O-])[C@@H](O)[C@H]1O
- NAD(+) (MNXM8; chebi:57540), C21H26N7O14P2, charge -1, SMILES NC(=O)C1=CC=C[N+]([C@@H]2O[C@H](COP(=O)([O-])OP(=O)([O-])OC[C@H]3O[C@@H](N4C=NC5=C4N=CN=C5N)[C@H](O)[C@@H]3O)[C@@H](O)[C@H]2O)=C1
- H2O (WATER; mnx:WATER), H2O, charge 0, SMILES [H]O[H]

The same reaction in each source database:
- BiGG OPHHX3 (2-Octaprenylphenol hydroxylase (anaerobic)): 2-Octaprenyl-6-hydroxyphenol + 2 ADP C10H12N5O10P2 + 3 H+ + Nicotinamide adenine dinucleotide - reduced + 2 Phosphate = 2-Octaprenylphenol + 2 ATP C10H12N5O13P3 + 3 H2O H2O + Nicotinamide adenine dinucleotide
- VMH OPHHX3: 3 Water + Nicotinamide adenine dinucleotide + 2 ATP + 2-Octaprenylphenol => 3 h + Nicotinamide adenine dinucleotide - reduced + 2 ADP + 2 hydrogenphosphate + 2-Octaprenyl-6-hydroxyphenol
